L-lysine biosynthesis via DAP pathway in Clavibacter michiganensis subsp. michiganensis (strain NCPPB 382)

Class: Amino-acid biosynthesis

Sub-pathway: (S)-tetrahydrodipicolinate from L-aspartate
Step 4 of 4: 4-hydroxy-tetrahydrodipicolinate reductase, gene dapB (CMM_2040), UniProt A5CSN2, EC 1.17.1.8
  (S)-2,3,4,5-tetrahydrodipicolinate + NAD(+) + H2O = (2S,4S)-4-hydroxy-2,3,4,5-tetrahydrodipicolinate + NADH + H(+) [RHEA:35323]
  (S)-2,3,4,5-tetrahydrodipicolinate + NADP(+) + H2O = (2S,4S)-4-hydroxy-2,3,4,5-tetrahydrodipicolinate + NADPH + H(+) [RHEA:35331]
  Location: Cytoplasm
  Function: Catalyzes the conversion of 4-hydroxy-tetrahydrodipicolinate (HTPA) to tetrahydrodipicolinate.
  Evidence for the pathway: by sequence model

Sub-pathway: DL-2,6-diaminopimelate from LL-2,6-diaminopimelate
Step 1 of 1: Diaminopimelate epimerase, gene dapF (CMM_2021), UniProt A5CSL3, EC 5.1.1.7
  (2S,6S)-2,6-diaminopimelate = meso-2,6-diaminopimelate [RHEA:15393]
  Location: Cytoplasm
  Evidence for the pathway: by sequence model
